Curated chemical-gene interactions, Comparative Toxicogenomics Database
Organism: Homo sapiens

The compound results in decreased activity of protein:
- HMGCR (PMID 12477733)

The compound binds to protein:
- PTGIR (PMID 11895442)

The compound results in increased farnesylation of protein:
- RAP2A (PMID 8424780)

The compound results in increased prenylation of protein:
- RAP2B (PMID 8424780)

Compound: mevalonolactone (MeSH C015367)
